Category: Spinocerebellar ataxia
Organism: Homo sapiens
Source: UniProt keyword, keyword

Members (47):
1. AFG3L2, ATXN1, ATXN10, ATXN2, ATXN3, ATXN7, ATXN8, BEAN1, CACNA1A, CACNA1G, CCDC88C, DAB1, DAGLA, EEF2, ELOVL4, ELOVL5, FAT2, FGF14, GDAP2, GRM1, ITPR1, KCNC3, KCND3, MME, NOP56, NPTX1, PDYN, PLD3, PNPT1, PPP2R2B, PRKCG, PUM1, SAMD9L, SCYL1, SNX14, SPTBN2, STUB1, TBP, TDP2, TGM6, THAP11, TMEM240, TPP1, TRPC3, TTBK2, VPS41, ZFHX3